A compound

Properties
* Formula: C21H24NO6
* Exact mass: 386.1604
* Mol weight: 386.42

Reactions
* (S)-1-Hydroxy-cis-N-methylcanadine + [Reduced NADPH---hemoprotein reductase] + Oxygen <=> this compound + [Oxidized NADPH---hemoprotein reductase] + H2O (R11688, EC 1.14.14.163)
* this compound + Acetyl-CoA <=> (13S,14R)-13-O-Acetyl-1-hydroxy-cis-N-methylcanadine + CoA (R11689, EC 2.3.1.285)

Pathways
* Isoquinoline alkaloid biosynthesis (map00950)
* Metabolic pathways (map01100)
* Biosynthesis of secondary metabolites (map01110)

Modules
* Noscapine biosynthesis, (S)-reticuline => noscapine (M00946)

Name of this compound: (13S,14R)-1,13-Dihydroxy-cis-N-methylcanadine
KEGG compound C21587

Cross-references
* PubChem: 340125647
* ChEBI: 141639
